Text mining of the figure suggests these Homo sapiens genes: FADD, ACACA, BMS1, ACACB, LPA, MCAT, NDUFAB1, CPAT1, ELDR, PIKFYVE, HSD17B8

Caption: The convergence of the fatty acid synthesis, fatty acid catabolism, and phospholipid synthesis pathways in E. coli. Fatty acids are synthesized by repeated cycles of elongation, dehydration, and reduction of acyl‐ACP thioesters that ultimately yield long‐chain fatty acyl‐ACP. The E. coli pathway splits into saturated and unsaturated branches at the 10‐carbon acyl‐ACP intermediate C10:1(2E) ACP. FabA reversibly isomerizes (C10:1(2E)) with the precursor of the unsaturated pathway (C10:1(3Z) ACP). These precursors are irreversibly committed to the saturated and unsaturated branches by FabI and FabB, respectively. Phospholipid synthesis enzymes PlsB and PlsC use long‐chain acyl‐ACP products of fatty acid synthesis and acyl‐CoA intermediates of fatty acid catabolism of appropriate length. PlsB initiates phospholipid synthesis by transferring acyl chains from preferred ACP or CoA substrates (16:0 or 18:1) to the sn‐1 position of glycerol‐3‐phosphate (G3P), producing lysophosphatidic acid (LPA). PlsC transfers acyl groups from its preferred ACP or CoA substrates (16:1 or 18:1) to the sn‐2 position of LPA, generating phosphatidic acid (PA). The relative proportions of acyl chains at sn‐1 and sn‐2 positions are determined by the corresponding proportion of acyl thioester substrates in the PlsB and PlsC substrate pools. Note that the substrate preferences of PlsB and PlsC are not absolute: PlsB incorporates a small amount of 16:1 acyl chains at sn‐1 [28], while PlsC incorporates a small amount of 16:0 acyl chains at sn‐2. PA is further converted via phospholipid headgroup addition and modification reactions to produce membrane phospholipids phosphatidylglycerol (PG) and phosphatidylethanolamine (PE)
Paper: Exogenous fatty acids inhibit fatty acid synthesis by competing with endogenously generated substrates for phospholipid synthesis in Escherichia coli
. Stefan Pieter Hendrik van den Berg, et al. FEBS Lett. 2024 Dec 30;599(5). PMC11891403, F1
Pathway figure: Convergence of the fatty acid synthesis, fatty acid catabolism, and phospholipid synthesis pathways in E
